TARDBP mutation
KEGG variant 23435v1, Homo sapiens
Type: 
Gene: TARDBP  TAR DNA-binding protein 43

Variations:
- mutations; OmimVar: 605078

Networks:
- Amyotrophic lateral sclerosis (nt06464)
- Pathways of neurodegeneration (nt06466)

Diseases:
- Amyotrophic lateral sclerosis (ALS) (H00058)

References:
- Nguyen HP et al. ALS Genes in the Genomic Era and their Implications for FTD. Trends Genet 34:404-423 (2018) doi:10.1016/j.tig.2018.03.001
- Khalil B and Lievens JC. Mitochondrial quality control in amyotrophic lateral sclerosis: towards a common pathway? Neural Regen Res 12:1052-1061 (2017) doi:10.4103/1673-5374.211179
